Module: Maduropeptin beta-hydroxy acid moiety biosynthesis, tyrosine => 3-(4-hydroxyphenyl)-3-oxopropanoyl-PCP
KEGG module M00828
Class: Pathway modules > Biosynthesis of terpenoids and polyketides > Enediyne biosynthesis

## Reaction steps
1. L-Tyrosine => (S)-beta-Tyrosine. L-Tyrosine <=> (S)-beta-Tyrosine (R11366, EC 5.4.3.6); catalysed by MIO-dependent L-tyrosine 2,3-aminomutase (sgcC4, mdpC4, K21181).
2. (S)-beta-Tyrosine => (S)-beta-Tyrosyl-[pcp]. ATP + (S)-beta-Tyrosine + Peptidyl-carrier protein <=> AMP + Diphosphate + (S)-beta-Tyrosyl-[pcp] (R11367, EC 6.2.1.-); catalysed by (S)-beta-tyrosine adenylation enzyme (sgcC1, mdpC1, K21182).
3. (S)-beta-Tyrosyl-[pcp] => 3-(4-Hydroxyphenyl)-3-oxopropanoyl-[pcp]. (S)-beta-Tyrosyl-[pcp] <=> 3-(4-Hydroxyphenyl)-3-oxopropanoyl-[pcp] (R11369); catalysed by PLP-dependent transaminase (mdpC7, K21188).

## Required orthologs, block by block
1. peptidyl carrier protein (sgcC2, mdpC2, K21183)
2. MIO-dependent L-tyrosine 2,3-aminomutase (sgcC4, mdpC4, K21181)
3. (S)-beta-tyrosine adenylation enzyme (sgcC1, mdpC1, K21182)
4. PLP-dependent transaminase (mdpC7, K21188)

## Logical definition
K21183 K21181 K21182 K21188

## Organisms with the complete set
- 4 genomes: Bacteria 4
- Including Amycolatopsis japonica, Actinoalloteichus caeruleus, Salinispora arenicola, Phytohabitans flavus

## Pathways
- Biosynthesis of enediyne antibiotics (map01059)
- Metabolic pathways (map01100)
- Biosynthesis of secondary metabolites (map01110)
